PCGF2 (polycomb group ring finger 2)
Homo sapiens, OmniPath curated transcription factor targets

Targets, with the resources that list them (3):
- ZEB1 (zinc finger E-box binding homeobox 1): CollecTRI, DoRothEA, TRRUST; PMID 23474752
- HOXA7 (homeobox A7): CollecTRI, DoRothEA, ReMap, TRRUST; PMID 22085718
- ZEB2 (zinc finger E-box binding homeobox 2): CollecTRI, DoRothEA, TRRUST; PMID 23474752
